RORA (RAR related orphan receptor A)
Homo sapiens, HTRIdb

Content: experimentally verified transcription factor binding to human genes, grouped by technique and paper

Chromatin Immunoprecipitation, PMID 19439415 (1):
- CYP19A1 (cytochrome P450 family 19 subfamily A member 1)

Electrophoretic Mobility Shift Assay, PMID 12377782 (1):
NR1D1

Electrophoretic Mobility Shift Assay, PMID 7891708 (1):
- EPO (erythropoietin)
